Pathway figure: Biosynthesis pathways for ginsenoside production (A) and metabolic pathway design for the biosynthesis of dammarenediol-II and protopanoxadiol in engineered Chlamydomonas reinhardtii (B)
Paper: Promoting Photosynthetic Production of Dammarenediol-II in Chlamydomonas reinhardtii via Gene Loading and Culture Optimization. Mei-Li Zhao, et al. Int J Mol Sci. 2023 Jul;24(13). PMC10341690, F1

Caption: Biosynthesis pathways for ginsenoside production (A) and metabolic pathway design for the biosynthesis of dammarenediol-II and protopanoxadiol in engineered Chlamydomonas reinhardtii (B). AtCPR1: Arabidopsis thaliana NADPH-cytochrome P450 reductase 1; β-AS: β-amyrin synthase; CPR: cytochrome P450 reductase; DMAPP: dimethylallyl diphosphate; IPP: isopentenyl pyrophosphate; MEP: 2-C-methyl-D-erythritol 4-phosphate; OAS: oleanolic acid synthase; PgDDS: Panax ginseng dammarenediol synthase; PgCYPCYP6A47: Panax ginseng Cyt P450 (CYP) enzyme
